AAP-H and the PI3K/AKT/mTOR signaling pathway
Inhibition of Prostate Cancer DU-145 Cells Proliferation by Anthopleura anjunae Oligopeptide (YVPGP) via PI3K/AKT/mTOR Signaling Pathway. Xiaojuan Li, et al. Mar Drugs. 2018 Sep;16(9):325. PMC6165336, F11

AAP-H inhibits DU-145 cell proliferation via the PI3K/AKT/mTOR signaling pathway.

Text mining of the figure suggests these Homo sapiens genes: BAX, BAD, MTOR
